Curated chemical-gene interactions, Comparative Toxicogenomics Database
Organism: Oryctolagus cuniculus

Interactions in context:
- [the compound results in increased abundance of Oxygen] which results in increased expression of BGLAP protein (PMID 31515881)

Effects on cell and tissue processes:
- [the compound results in increased abundance of Oxygen] which results in increased positive regulation of mesenchymal stem cell proliferation, in Adipose Tissue, Mesenchymal Stem Cells (PMID 31515881)

Compound: calcium peroxide (MeSH C403632)
